CTSC (Homo sapiens): relations recorded in Comparative Toxicogenomics Database
Pathway Commons computed the links between genes from records about chemicals. Many just mean that two genes share a chemical or a treatment in the cited papers.

CTSC has its expression controlled by FGF2 [PMID 37664457]; INS [PMID 28628672]; NOG [PMID 27188386]; PIK3CA [PMID 20453058]; PPARG [PMID 16197558].
CTSC is affected by 1-chloro-2,4-dinitrobenzene [PMID 17374397]; 17beta-estradiol [PMID 15289156, 19484750, 21185374, 32145629]; 2,2',4,4'-Tetrabromodiphenyl ether [PMID 19095052]; 2,3,7,8-tetrachlorodibenzodioxine [PMID 16054898, 16267337, 17101203, 19933214, 20106945, 21215274 and 4 more]; 2-palmitoylglycerol [PMID 37199045]; 3-isobutyl-1-methyl-7H-xanthine [PMID 28628672]; 4-(ethoxymethylene)-2-phenyloxazol-5-one [PMID 17374397]; Arsenic Trioxide [PMID 26705709]; BKM120 [PMID 36139627]; Copper [PMID 30911355]; Glyphosate [PMID 31295307]; acrylamide [PMID 32763439]; adefovir pivoxil [PMID 25596134]; aflatoxin B1 [PMID 27153756]; all-trans-retinoic acid [PMID 23724009, 33167477]; aristolochic acid A [PMID 33212167]; benzo[a]pyrene [PMID 26238291]; bisphenol A [PMID 25181051, 28628672, 30903817, 34186270]; butanal [PMID 26079696]; cadmium dichloride [PMID 23741332, 24527689, 25596134, 26472689]; chelator [PMID 30911355]; cidofovir anhydrous [PMID 25596134]; ciglitazone [PMID 16197558]; cisplatin [PMID 25596134, 27392435]; clodronic acid [PMID 25596134].
CTSC is affected by cobalt dichloride [PMID 19320972, 19376846, 24386269]; copper(II) sulfate [PMID 19549813]; coumestrol [PMID 19167446]; cyclosporin A [PMID 25596134]; dexamethasone [PMID 28628672]; dioxygen [PMID 25596134]; diuron [PMID 35967413]; dorsomorphin [PMID 27188386]; entinostat [PMID 26272509, 27188386]; folic acid [PMID 17320366]; genistein [PMID 15289156, 20884965, 32186404]; ibuprofen [PMID 25596134]; ifosfamide [PMID 25596134]; indometacin [PMID 28628672]; ivermectin [PMID 32959892]; methyl methanesulfonate [PMID 23649840]; methylmercury chloride [PMID 23179753, 26272509, 27188386, 28001369]; nickel atom [PMID 25583101]; nickel sulfate [PMID 16780908, 17374397, 22714537, 25673294]; niclosamide [PMID 29480568]; ozone [PMID 35430440]; paracetamol [PMID 21420995]; phenylmercury acetate [PMID 27188386]; piroxicam [PMID 21858171]; quercetin [PMID 21632981].
CTSC is affected by ribonucleotide; sodium arsenite [PMID 12760830, 28595984, 37682722]; sotorasib [PMID 36139627]; sulindac sulfide [PMID 16184548]; sunitinib [PMID 31533062]; temozolomide [PMID 31758290]; trametinib [PMID 36139627]; trichostatin A [PMID 15901671, 24935251, 26272509, 27188386]; valproic acid [PMID 15901671, 23179753, 24935251, 25979313, 26272509, 27188386 and 1 more]; vorinostat [PMID 27188386]; zoledronic acid [PMID 25596134].